KCNA10: pathway-derived functional interactions
Reactome functional interaction network. Organism: Homo sapiens.

KCNA10 is functionally linked, without direction, to [same complex] KCNAB1, KCNAB2, KCNAB3.